Organism: Homo sapiens
Type: enzyme
EC: 2.7.10.2
Location: Cytoplasm; cytosol
General function: Involved in protein kinase activity
Specific function: Promotes infectivity of Neisseria gonorrhoeae in epithelial cells by phosphorylating MCP/CD46
Domains: SH2 (PF00017), SH3_1 (PF00018), Pkinase_Tyr (PF07714)

Associated metabolites:
Adenosine triphosphate; ADP; Dasatinib (PMID 16507911, 17541990, 20072833)

Gene Ontology:
Function: binding; catalytic activity; transferase activity; transferase activity, transferring phosphorus-containing groups; kinase activity; nucleoside binding; purine nucleoside binding; adenyl nucleotide binding; adenyl ribonucleotide binding; atp binding; protein binding; protein kinase activity; protein tyrosine kinase activity; non-membrane spanning protein tyrosine kinase activity
Process: metabolic process; cellular metabolic process; phosphorus metabolic process; phosphate metabolic process; phosphorylation; protein amino acid phosphorylation

References:
PMID 15489334, PMID 15592455, PMID 18669648, PMID 18691976, PMID 19369195, PMID 17081983, PMID 18088087, PMID 18083107, PMID 15951569, PMID 19534553, PMID 16094384, PMID 17344846, PMID 17192257, PMID 16177791, PMID 2436037, PMID 11901164, PMID 17418139

Protein: Proto-oncogene tyrosine-protein kinase Yes (gene YES1, UniProt P07947, HMDBP01230, locus 18p11.31-p11.21); also called Proto-oncogene c-Yes, p61-Yes